sterol 14alpha-demethylase
Rhea reaction RHEA:14917

Enzyme classification: EC 1.14.14.154, sterol 14alpha-demethylase
Equation: obtusifoliol + 3 reduced [NADPH--hemoprotein reductase] + 3 O2 = 4alpha-methyl-5alpha-ergosta-8,14,24(28)-trien-3beta-ol + formate + 3 oxidized [NADPH--hemoprotein reductase] + 4 H2O + 4 H(+)
Left side:
- obtusifoliol: CHEBI:17791; formula C30H50O, charge 0; SMILES C=C(CC[C@@H](C)[C@H]1CC[C@@]2(C)C3=C(CC[C@]12C)[C@@]1(C)CC[C@H](O)[C@@H](C)[C@@H]1CC3)C(C)C
- 3 x reduced [NADPH--hemoprotein reductase]: GENERIC:11964; reactive part FMNH2 (CHEBI:57618)
- 3 x O2 [dioxygen]: CHEBI:15379; formula O2, charge 0; SMILES O=O
Right side:
- 4alpha-methyl-5alpha-ergosta-8,14,24(28)-trien-3beta-ol [4α-methyl-5α-ergosta-8,14,24(28)-trien-3β-ol]: CHEBI:30109; formula C29H46O, charge 0; SMILES C=C(CC[C@@H](C)[C@H]1CC=C2C3=C(CC[C@@]21C)[C@@]1(C)CC[C@H](O)[C@@H](C)[C@@H]1CC3)C(C)C
- formate: CHEBI:15740; formula CHO2, charge -1; SMILES O=C[O-]
- 3 x oxidized [NADPH--hemoprotein reductase]: GENERIC:11965; reactive part FMN (CHEBI:58210)
- 4 x H2O [water]: CHEBI:15377; formula H2O, charge 0; SMILES O
- 4 x H(+) [hydron]: CHEBI:15378; formula H, charge 1; SMILES [H+]
Reaction SMILES (left to right): [H][C@@]12CCC3=C(CC[C@@]4(C)[C@@]3(C)CC[C@]4([H])[C@H](C)CCC(=C)C(C)C)[C@@]1(C)CC[C@H](O)[C@H]2C.CC1=C(C)C=C2C(=C1)NC1=C(NC(=O)NC1=O)N2C[C@H](O)[C@H](O)[C@H](O)COP(=O)([O-])[O-].CC1=C(C)C=C2C(=C1)NC1=C(NC(=O)NC1=O)N2C[C@H](O)[C@H](O)[C@H](O)COP(=O)([O-])[O-].CC1=C(C)C=C2C(=C1)NC1=C(NC(=O)NC1=O)N2C[C@H](O)[C@H](O)[C@H](O)COP(=O)([O-])[O-].O=O.O=O.O=O>>[H][C@@]12CCC3=C(CC[C@@]4(C)C3=CC[C@]4([H])[C@H](C)CCC(=C)C(C)C)[C@@]1(C)CC[C@H](O)[C@H]2C.[H]C(=O)[O-].CC1=C(C)C=C2C(=C1)/N=C1/C(=O)[N-]C(=O)N=C1N2C[C@H](O)[C@H](O)[C@H](O)COP(=O)([O-])[O-].CC1=C(C)C=C2C(=C1)/N=C1/C(=O)[N-]C(=O)N=C1N2C[C@H](O)[C@H](O)[C@H](O)COP(=O)([O-])[O-].CC1=C(C)C=C2C(=C1)/N=C1/C(=O)[N-]C(=O)N=C1N2C[C@H](O)[C@H](O)[C@H](O)COP(=O)([O-])[O-].[H]O[H].[H]O[H].[H]O[H].[H]O[H].[H+].[H+].[H+].[H+]
Status: approved, chemically balanced.
Gene Ontology function: GO:0008398 sterol 14-demethylase activity
Cross-references: MetaCyc 1.14.13.70-RXN; KEGG R05731
Specific form of: a 14alpha-methyl steroid + 3 reduced [NADPH--hemoprotein reductase] + 3 O2 = a Delta(14) steroid + formate + 3 oxidized [NADPH--hemoprotein reductase] + 4 H2O + 4 H(+) (RHEA:54028)

Literature: PMID:11437378
